EC 6.3.2.3: glutathione synthase (BRENDA) (part 1 of 6)
Reaction: ATP + gamma-L-glutamyl-L-cysteine + glycine = ADP + phosphate + glutathione
Class: Ligases > Forming carbon-nitrogen bonds > Acid—amino-acid ligases (peptide synthases)
Synonyms: More, Glutathione synthetase, Synthetase, glutathione, GSH synthetase, Glutathione synthetase (tripeptide), GSS, GS, Glutathione synthase, GSHase, Phytochelatin synthetase, gamma-GCS, GCL, GSHS1, GSHS, glutamate cysteine ligase, gamma-GCS-GS, GshF, ZmGS, gamma -glutamate-cysteine ligase-glutathione synthetase, GSH-S, TAGS1, TaGS2, gamma-glutamate-cysteine ligase/glutathione synthetase, gamma-glutamylcysteine synthetase-glutathione synthetase, GSH2, GSH synthase, hGS, StGCL-GS, TbGS, gshB, bifunctional L-glutathione synthetase, Asuc_1947, gshAB, GshFAp, glutathione biosynthesis bifunctional protein GshAB, GshFAs, bifunctional glutathione synthetase, GCSGS, bifunctional GSH synthetase, ghF, GSHII, L-glutathione synthetase
BRENDA pathways: glutathione metabolism
KEGG pathways: Glutathione metabolism
MetaCyc pathways: glutathione biosynthesis; homoglutathione biosynthesis; ophthalmate biosynthesis

Macnicol, P.K. Homoglutathione and glutathione synthetases of legume seedlings: partial purification and substrate specificity (1987), Plant Sci., 53, 229-235.
Organisms: Pisum sativum
Substrates and products: ATP + gamma-Glu-aminobutyrate + Gly -> ADP + phosphate + ophthalmic acid; ATP + gamma-Glu-L-Cys + Ala -> ADP + phosphate + gamma-Glu-Cys-Ala (beta-alanine); ATP + gamma-Glu-L-Cys + Gly -> ADP + phosphate + glutathione; ATP + gamma-Glu-S-methylcysteine + Gly -> ADP + phosphate + gamma-Glu-S-methylcysteinyl-Gly; ATP + gamma-L-Glu-L-Cys + beta-Ala -> ADP + phosphate + gamma-Glu-L-Cys-beta-Ala
Inhibitors (-): adenosine 5'-phosphosulfate (slight); ADP (strong); AMP (slight)
KM: 0.19 mM for Gly; 0.22 mM for gamma-Glu-2-aminobutyrate; 0.25 mM for ATP; 0.28 mM for gamma-Glu-S-methylcysteine; 0.35 mM for gamma-Glu-Cys; 14 mM for beta-Ala
Specific activity: 0.033 µmol/min/mg
Source tissue: seedling (light-grown)
Molecular weight: 85000 Da (gel filtration)
pH optimum: 8.4

Klapheck, S.; Latus, C.; Bergmann, L. Localization of glutathione synthetase and distribution of glutathione in leaf cells of Pisum sativum L. (1987), J. Plant Physiol., 131, 123-131.
Organisms: Pisum sativum
Substrates and products: ATP + gamma-Glu-L-Cys + Gly -> ADP + phosphate + glutathione
Localisation: chloroplast (47-69% of the total glutathione synthetase); cytoplasm
Source tissue: leaf

Kato, H.; Chihara, M.; Nishioka, T.; Murata, K.; Kimura, A.; Oda, J. Homology of Escherichia coli B glutathione synthetase with dihydrofolate reductase in amino acid sequence and substrate binding site (1987), J. Biochem., 101, 207-215.
Organisms: Escherichia coli, Escherichia coli B / ATCC 11303
Protein: B [Escherichia coli, Escherichia coli B / ATCC 11303]
Substrates and products: ATP + gamma-Glu-L-Cys + Gly -> ADP + phosphate + glutathione [Escherichia coli, Escherichia coli B / ATCC 11303]
Inhibitors (-): 7,8-dihydrofolate [Escherichia coli]; ATP (substrate inhibition above 15 mM) [Escherichia coli]; methotrexate [Escherichia coli]; NADPH (weak) [Escherichia coli]; trimethoprim [Escherichia coli]
KM: 1.85 mM for ATP [Escherichia coli]; 3.33 mM for gamma-Glu-Cys [Escherichia coli]; 3.53 mM for Gly [Escherichia coli]
Specific activity: 42.83 µmol/min/mg [Escherichia coli]
Cloning: the gene for glutathione synthetase of Escherichia coli B is cloned onto vector plasmid pBR325. Escherichia coli C600 cells transformed by a recombinant plasmid pBR325 [Escherichia coli]

Dennda, G.; Kula, M.R. Purification and evaluation of the glutathione-synthesizing enzymes from Candida boidinii for cell-free synthesis of glutathione (1986), J. Biotechnol., 4, 143-158.
Organisms: Brettanomyces abstinens, Cyberlindnera jadinii, Ogataea angusta, Pichia kudriavzevii, Pichia membranifaciens, Saccharomyces cerevisiae, [Candida] boidinii
Substrates and products: ATP + gamma-Glu-L-Cys + Gly -> ADP + phosphate + glutathione [Cyberlindnera jadinii, Saccharomyces cerevisiae, Ogataea angusta, Pichia membranifaciens, Brettanomyces abstinens, Pichia kudriavzevii]; ATP + gamma-Glu-L-Cys + Gly -> ADP + phosphate + glutathione (product: i.e. gamma-Glu-Cys-Gly) [[Candida] boidinii]
Metals and ions: K+ (5fold stimulation at 40 mM) [[Candida] boidinii]; Mg2+ (activates) [[Candida] boidinii]; Mn2+ (40% of the activation rate of Mg2+, in the optimal range: 2-4 mM) [[Candida] boidinii]
Inhibitors (-): Ca2+ (2 mM, strong) [[Candida] boidinii]; CN- [[Candida] boidinii]; Fe2+ (2 mM, strong) [[Candida] boidinii]; GSSG (no inhibition by reduced glutathione) [[Candida] boidinii]; iodoacetate [[Candida] boidinii]; NEM [[Candida] boidinii]; PCMB [[Candida] boidinii]
KM: 0.3 mM for gamma-Glu-Cys [[Candida] boidinii]; 0.48 mM for ATP [[Candida] boidinii]; 0.8 mM for Gly [[Candida] boidinii]
Specific activity: 0.17 µmol/min/mg [[Candida] boidinii]
Subunits: dimer (2 * 59000, SDS-PAGE) [[Candida] boidinii]
Molecular weight: 59000 Da (2 * 59000, SDS-PAGE) [[Candida] boidinii]; 120000 Da (gel filtration) [[Candida] boidinii]
pH optimum: 7-8.5 [[Candida] boidinii]
Temperature optimum: 37 °C [[Candida] boidinii]
pH stability: 7-9 (maximal stability after 24 h) [[Candida] boidinii]
Thermal stability: 50 °C (pH 8.3, 40% loss of activity after 1 h in 0.15 M Tris-HCl buffer) [[Candida] boidinii]
Storage: -18°C, stable for at least 1 year [[Candida] boidinii]

Watanabe, K.; Yamano, Y.; Murata, K.; Kirmura, A. Glutathione production by Escherichia coli cells with hybrid plasmid containing tandemly polymerized genes for glutathione synthetase (1986), Appl. Microbiol. Biotechnol., 24, 375-378.
Organisms: Escherichia coli, Escherichia coli B / ATCC 11303
Protein: B [Escherichia coli, Escherichia coli B / ATCC 11303]
Substrates and products: ATP + gamma-Glu-L-Cys + Gly -> ADP + phosphate + glutathione [Escherichia coli, Escherichia coli B / ATCC 11303]
Cloning: the gene for glutathione synthetase is polymerized and cloned onto the vector plasmid pBR325 [Escherichia coli]

Law, M.Y.; Halliwell B. Purification and properties of glutathione synthetase from spinach (Spinacia oleracea) leaves (1986), Plant Sci., 43, 185-191.
Organisms: Spinacia oleracea
Substrates and products: ATP + gamma-Glu-aminobutyrate + Gly -> ADP + phosphate + ophthalmic acid; ATP + gamma-Glu-L-Cys + Gly -> ADP + phosphate + glutathione
Metals and ions: K+ (no requirement, but stimulates at 8-10 mM); Mg2+ (essential for enzyme activity, optimal concentration: 10-30 mM); Mn2+ (can replace Mg2+)
Inhibitors (-): ADP; Cu2+ (CuSO4); iodoacetate; p-hydroxymercuribenzoate; Zn2+ (ZnSO4)
KM: 0.091 mM for gamma-Glu-L-2-aminobutyrate; 0.17 mM for ATP
pH optimum: 8.5-9
Purification: partial

Meister, A. Glutathione synthetase from rat kidney (1985), Methods Enzymol., 113, 393-399.
Organisms: Rattus norvegicus
Substrates and products: ATP + beta-aminoglutaryl-L-2-aminobutyrate + Gly -> ADP + phosphate + beta-aminoglutaryl-L-2-aminobutyryl-Gly; ATP + gamma-Glu-aminobutyrate + Gly -> ADP + phosphate + ophthalmic acid (D-gamma-Glu-L-2-aminobutyrate); ATP + gamma-Glu-L-Cys + Ala -> ADP + phosphate + gamma-Glu-Cys-Ala; ATP + gamma-Glu-L-Cys + Gly -> ADP + phosphate + glutathione; ATP + gamma-Glu-L-Cys + Ser -> ADP + phosphate + gamma-Glu-Cys-Ser; dATP + gamma-Glu-L-Cys + Gly -> dADP + phosphate + glutathione
Metals and ions: K+ (strict requirement for monovalent cation, maximal activity with K+); Li+ (can replace K+); NH4+ (can replace K+); Rb+ (can replace K+)
Inhibitors (-): PCMB
KM: 0.033 mM for ATP; 0.76 mM for Gly
Specific activity: 13.75 µmol/min/mg
Source tissue: kidney
pH optimum: 8-8.5

Gushima, H.; Miya, T.; Murata, K.; Kimura, A. Purification and characterization of glutathione synthetase from Escherichia coli B (1983), J. Appl. Biochem., 5, 210-218.
Organisms: Escherichia coli, Escherichia coli B / ATCC 11303
Protein: B [Escherichia coli, Escherichia coli B / ATCC 11303]
Substrates and products: ATP + gamma-Glu-L-Cys + Gly -> ADP + phosphate + glutathione [Escherichia coli, Escherichia coli B / ATCC 11303]; UTP + gamma-Glu-L-Cys + Gly -> UDP + phosphate + glutathione (10% of the activity relative to ATP) [Escherichia coli, Escherichia coli B / ATCC 11303]
Metals and ions: Co2+ (divalent metal ion required, Mg2+ is most effective, Co2+ can replace Mg2+) [Escherichia coli]; Mg2+ (divalent metal ion required, Mg2+ is most effective) [Escherichia coli]; Mn2+ (can replace Mg2+) [Escherichia coli]
Inhibitors (-): adenosine [Escherichia coli]; ADP [Escherichia coli]; AMP [Escherichia coli]; GSSG (no inhibition by reduced glutathione) [Escherichia coli]; Hg2+ [Escherichia coli]; PCMB [Escherichia coli]
KM: 1.8 mM for ATP [Escherichia coli]; 2 mM for Gly [Escherichia coli]; 2.6 mM for gamma-Glu-Cys [Escherichia coli]
Specific activity: 10.83 µmol/min/mg [Escherichia coli]
Subunits: x * 38000, SDS-PAGE [Escherichia coli]
Molecular weight: 38000 Da (x * 38000, SDS-PAGE) [Escherichia coli]; 152000 Da (gel filtration) [Escherichia coli]
pH optimum: 8 [Escherichia coli]
pH stability: 5-7.5 (stable) [Escherichia coli]
Thermal stability: 37 °C (stable below) [Escherichia coli]; 60 °C (15 min, 50% loss of activity) [Escherichia coli]
Stability: relatively stable at all stages of purification [Escherichia coli]
Storage: -20°C, stable for weeks [Escherichia coli]
Cloning: Escherichia coli C600 cells transformed by a recombinant plasmid for the glutathione synthetase gene of Escherichia coli B [Escherichia coli]

Murata, K.; Miya, T.; Gushima, H.; Kimura, A. Cloning and amplification of a gene for glutathione synthetase in Escherichia coli B (1983), Agric. Biol. Chem., 47, 1381-1383.
Organisms: Escherichia coli, Escherichia coli B / ATCC 11303
Protein: B [Escherichia coli, Escherichia coli B / ATCC 11303]
Substrates and products: ATP + gamma-Glu-L-Cys + Gly -> ADP + phosphate + glutathione (product: i.e. gamma-Glu-Cys-Gly) [Escherichia coli, Escherichia coli B / ATCC 11303]
Cloning: cloning and amplification of a gene for glutathione synthetase [Escherichia coli]

Oppenheimer, L.; Wellner, V.P.; Griffith, O.W.; Meister.A. Glutathione synthetase. Purification from rat kidney and mapping of the substrate binding sites (1979), J. Biol. Chem., 254, 5184-5190.
Organisms: Rattus norvegicus
Substrates and products: ATP + acetyl-Cys + Gly -> ADP + phosphate + acetyl-Cys-Gly; ATP + beta-aminoglutaryl-L-2-aminobutyrate + Gly -> ADP + phosphate + beta-aminoglutaryl-L-2-aminobutyryl-Gly (15% of the activity relative to L-gamma-Glu-L-2-aminobutyrate); ATP + DL-gamma-(beta-methyl)Glu-L-2-aminobutyrate + Gly -> ADP + phosphate + DL-gamma-(beta-methyl)Glu-L-2-aminobutyryl-Gly (44% of the activity relative to L-gamma-Glu-L-2-aminobutyrate); ATP + DL-gamma-(gamma-methyl)Glu-L-2-aminobutyrate + Gly -> ADP + phosphate + DL-gamma-(gamma-methyl)Glu-L-2-aminobutyryl-Gly (16% of the activity relative to L-gamma-Glu-L-2-aminobutyrate); ATP + gamma-Glu-aminobutyrate + Gly -> ADP + phosphate + ophthalmic acid (L-gamma-Glu-L-2-aminobutyrate); ATP + gamma-Glu-aminobutyrate + Gly -> ADP + phosphate + ophthalmic acid (D-gamma-Glu-L-2-aminobutyrate); ATP + gamma-Glu-L-Cys + aminooxyacetate -> ADP + phosphate + gamma-Glu-Cys-aminoxyacetate (53% of the activity relative to Gly); ATP + gamma-Glu-L-Cys + Gly -> ADP + phosphate + glutathione; ATP + gamma-Glu-L-Cys + N-hydroxyglycine -> ADP + phosphate + gamma-Glu-Cys-N-hydroxyglycine (33% of the activity relative to Gly); ATP + gamma-Glu-S-methylcysteine + Gly -> ADP + phosphate + gamma-Glu-S-methylcysteinyl-Gly (24% of the activity relative to L-gamma-Glu-L-2-aminobutyrate); ATP + Glu-L-2-aminobutyrate + Gly -> ADP + phosphate + gamma-Glu-L-Cys-Gly (16% of the activity relative to L-gamma-Glu-L-2-aminobutyrate); ATP + L-gamma-(alpha-methyl)Glu-L-2-aminobutyrate + Gly -> ADP + phosphate + L-gamma-(alpha-methyl)Glu-L-2-aminobutyryl-Gly; ATP + L-gamma-(N-methyl)Glu-L-2-aminobutyrate + Gly -> ADP + phosphate + L-gamma-(N-methyl)Glu-L-2-aminobutyryl-Gly (52% of the activity relative to L-gamma-Glu-L-2-aminobutyrate); ATP + L-gamma-Glu-Gly + Gly -> ADP + phosphate + L-gamma-Glu-Gly-Gly (8% of the activity relative to L-gamma-Glu-L-2-aminobutyrate); ATP + L-gamma-Glu-L-2-aminopentanoic acid + Gly -> ADP + phosphate + gamma-Glu-S-methylcysteinyl-Gly (9% of the activity relative to L-gamma-Glu-L-2-aminobutyrate); ATP + L-gamma-Glu-L-Ala + Gly -> ADP + phosphate + L-gamma-Glu-L-Ala-Gly (55% of the activity relative to L-gamma-Glu-L-2-aminobutyrate); ATP + L-gamma-Glu-L-Cys + Gly -> ADP + phosphate + L-gamma-Glu-L-Cys-Gly (102% of the activity relative to L-gamma-Glu-L-2-aminobutyrate); ATP + L-gamma-Glu-L-Ser + Gly -> ADP + phosphate + L-gamma-Glu-L-Ser-Gly (77% of the activity relative to L-gamma-Glu-L-2-aminobutyrate); ATP + N-acetyl-L-2-aminobutyrate + Gly -> ADP + phosphate + N-acetyl-L-2-aminobutyrate-Gly (8% of the activity relative to L-gamma-glutamyl-L-2-aminobutyrate); ATP + N-acetyl-L-Cys + Gly -> ADP + phosphate + N-acetyl-L-Cys-Gly (20% of the activity relative to L-gamma-Glu-L-2-aminobutyrate); CTP + gamma-Glu-L-Cys + Gly -> CDP + phosphate + glutathione (4% of the activity relative to ATP); dATP + gamma-Glu-L-Cys + Gly -> dADP + phosphate + glutathione (75% of the activity relative to ATP); GTP + gamma-Glu-L-Cys + Gly -> GDP + phosphate + glutathione (3% of the activity relative to ATP); ITP + gamma-Glu-L-Cys + Gly -> IDP + phosphate + glutathione (6% of the activity relative to ATP); the enzyme catalyzes ADP-ATP exchange at 0.62% of the rate of tripeptide synthesis; UTP + gamma-Glu-L-Cys + Gly -> UDP + phosphate + glutathione (24% of the activity relative to ATP)
Metals and ions: Co2+ (77% of the efficiency relative to Mg2+); K+ (no requirement for exchange reaction); K+ (strict requirement for monovalent cation, maximal activity with K+); Li+ (can replace K+); Mg2+ (divalent metal ion required, Mg2+ is most effective); Mn2+ (73% of the efficiency relative to Mg2+); NH4+ (can replace K+); Rb+ (can replace K+)
Inhibitors (-): 5,5'-dithiobis(2-nitrobenzoate) (inhibition of ADP-ATP exchange reaction, no effect on tripeptide synthesis); NEM (inhibition of ADP-ATP exchange reaction, no effect on tripeptide synthesis); PCMB
KM: 0.033 mM for ATP; 0.76 mM for Gly; 25 mM for N-acetyl-L-Cys; 60 mM for N-acetyl-L-2-aminobutyrate
Source tissue: kidney
Post-translational modification: glycoprotein (contains about 2% carbohydrate)
Subunits: dimer (2 * 59000, SDS-PAGE)
Molecular weight: 59000 Da (2 * 59000, SDS-PAGE); 118000 Da (gel filtration)
pH optimum: 8-8.5
pH range: 7-9.7 (about 50% of maximal activity at pH 7.0 and 9.7)
Thermal stability: 58 °C (5 min, stable in absence of glutathione or other thiols)
Stability: loss of activity by exposure to Mn2+ for long periods
Storage: stable for more than 2 months

Sekura, R.; Hochreiter, M.; Meister, A. alpha-Aminomethylglutarate, a beta-amino acid analog of glutamate that interacts with glutamine synthetase and the enzymes that catalyze glutathione synthesis (1976), J. Biol. Chem., 251, 2263-2270.
Organisms: Ovis aries
Substrates and products: ATP + gamma-(alpha-aminomethyl)Glu-2-aminobutyrate + Gly -> ADP + phosphate + gamma-Glu-L-2-aminopentanoyl-Gly; ATP + gamma-Glu-L-Cys + Gly -> ADP + phosphate + glutathione
Inhibitors (-): gamma-(alpha-aminomethyl)Glu-2-aminobutyrate
KM: 80 mM for gamma-(alpha-aminomethyl)Glu-2-aminobutyrate
Source tissue: brain
Temperature optimum: 45 °C

Apontoweil, P.; Berends, W. Glutathione biosynthesis in Escherichia coli K12. Properties of the enzymes and regulation (1975), Biochim. Biophys. Acta, 399, 1-9.
Organisms: Escherichia coli
Protein: K12, strain AB 1157
Natural substrates and products: ATP + gamma-Glu-L-Cys + Gly -> ? (glutathione biosynthesis)
Substrates and products: ATP + gamma-Glu-L-Cys + Gly -> ADP + phosphate + glutathione (product: i.e. gamma-Glu-Cys-Gly)
Inhibitors (-): gamma-Glu-Cys (above 2 mM); GSSG (no inhibition by reduced glutathione)
KM: 0.4 mM for Gly; 0.63 mM for gamma-Glu-Cys
pH optimum: 8.5
Stability: several successive freezings and thawings of the cell-free extract have no effect on enzyme activity
Storage: -20°C, 20% loss of activity after 2 months

Meister, A. Glutathione synthesis (1974), The Enzymes, 3rd Ed. (Boyer, P. D. , ed. ), 10, 671-697.
Organisms: Escherichia coli, Homo sapiens, Pigeon, Saccharomyces cerevisiae
Substrates and products: ATP + gamma-Glu-2-aminobutyrate + hydroxylamine -> ADP + phosphate + gamma-(alpha-aminomethyl)Glu-2-aminobutyryl-Gly [Homo sapiens, Saccharomyces cerevisiae]; ATP + gamma-Glu-aminobutyrate + Gly -> ADP + phosphate + ophthalmic acid [Saccharomyces cerevisiae]; ATP + gamma-Glu-L-Cys + aminomethanesulfonic acid -> ADP + phosphate + gamma-Glu-L-Cys-aminomethanesulfonic acid [Pigeon]; ATP + gamma-Glu-L-Cys + Gly -> ADP + phosphate + glutathione [Escherichia coli, Homo sapiens, Saccharomyces cerevisiae, Pigeon]
KM: 0.083 mM for ATP (reaction with Glu-alpha-aminobutyrate + hydroxylamine) [Saccharomyces cerevisiae]; 0.2 mM for gamma-Glu-Cys [Homo sapiens]; 0.36 mM for Gly [Homo sapiens]; 0.5 mM for gamma-Glu-2-aminobutyrate [Saccharomyces cerevisiae]; 0.5 mM for gamma-Glu-2-aminobutyrate (ATP) [Homo sapiens]; 0.8 mM for Gly (hydroxylamine) [Saccharomyces cerevisiae]
Source tissue: erythrocyte [Homo sapiens]; liver [Pigeon]
Subunits: dimer [Homo sapiens]; dimer (2 * 60000, SDS-PAGE) [Saccharomyces cerevisiae]
Molecular weight: 60000 Da (2 * 60000, SDS-PAGE) [Saccharomyces cerevisiae]; 122000-123000 Da (gel filtration) [Saccharomyces cerevisiae]; 122000-123000 Da (meniscus depletion method) [Saccharomyces cerevisiae]
pH optimum: 7.4-8 [Homo sapiens]; 7.5-9 [Saccharomyces cerevisiae]
Thermal stability: 58 °C (relatively stable in presence of 25 mM glutathione) [Saccharomyces cerevisiae]

Wendel, A.; Schaich, E.; Weber, U.; Flohe, L. Isolierung und Molekulargewichtsbestimmung der gamma-L-Glutamyl-L-cystein:Glycin-Ligase (EC 6.3.2.3) (1972), Hoppe-Seyler's Z. Physiol. Chem., 353, 514-522.
Organisms: Bos taurus
Substrates and products: ATP + gamma-Glu-L-Cys + Gly -> ADP + phosphate + glutathione
Source tissue: erythrocyte
Subunits: dimer (2 * 61000, SDS-PAGE)
Molecular weight: 61000 Da (2 * 61000, SDS-PAGE); 122000 Da (gel filtration)
Storage: 4°C or frozen, in presence of glutathione and 5 mM DTT, stable for 1 month

Mooz, E.D.; Meister, A. Glutathione biosynthesis. I. gamma-Glutamylcysteine synthetase (hog liver). II. Glutathione (tripeptide) synthetase (yeast) (1971), Methods Enzymol., 17B, 483-495.
Organisms: Saccharomyces cerevisiae
Substrates and products: ATP + gamma-Glu-L-Cys + Gly -> ADP + phosphate + glutathione (product: i.e. gamma-Glu-Cys-Gly)
KM: 0.5 mM for gamma-Glu-2-aminobutyrate
Molecular weight: 122000-123000 Da (meniscus depletion method)

Wang, C.L.; Oliver, D.J. Cloning of the cDNA and genomic clones for glutathione synthetase from Arabidopsis thaliana and complementation of a gsh2 mutant in fission yeast (1996), Plant Mol. Biol., 31, 1093-1104.
Organisms: Arabidopsis sp.
Substrates and products: ATP + gamma-Glu-L-Cys + Gly -> ADP + phosphate + glutathione
Cloning: cloning and complementation of a gsh2 mutant in fission yeast
Organism: A. thaliana

Ullmann, P.; Gondet, L.; Potier, S.; Bach, T.J. Cloning of Arabidopsis thaliana glutathione synthetase (GSH2) by functional complementation of a yeast gsh2 mutant (1996), Eur. J. Biochem., 236, 662-669.
Organisms: Arabidopsis sp.
Protein: A. thaliana
Substrates and products: ATP + gamma-Glu-L-Cys + Gly -> ADP + phosphate + glutathione
Cloning: cloning and complementation of a gsh2 mutant in fission yeast

Habenicht, A.; Hille, S.; Knochel, W. Molecular cloning of the large subunit of glutathione synthetase from Xenopus laevis embryos (1993), Biochim. Biophys. Acta, 1174, 295-298.
Organisms: Xenopus laevis
Substrates and products: ATP + gamma-Glu-L-Cys + Gly -> ADP + phosphate + glutathione
Source tissue: embryo
Cloning: cloning of the large subunit

Mutoh, N.; Nakagawa, C.W.; Ando, S.; Tanabe, K.; Hayashi, Y. Cloning and sequencing of the gene encoding the large subunit of glutathione synthetase of Schizosaccharomyces pombe (1991), Biochem. Biophys. Res. Commun., 181, 430-436.
Organisms: Saccharomyces pombe
Substrates and products: ATP + gamma-Glu-L-Cys + Gly -> ADP + phosphate + glutathione
Cloning: cloning and sequencing of the large subunit

Nardi, G.; Cipollaro, M.; Loguercio, C. Assay of gamma-glutamylcysteine synthetase and glutathione synthetase in erythrocytes by high-performance liquid chromatography with fluorimetric detection (1990), J. Chromatogr., 530, 122-128.
Organisms: Homo sapiens
Substrates and products: ATP + gamma-Glu-L-Cys + Gly -> ADP + phosphate + glutathione
Source tissue: erythrocyte
Application: analysis (assay of glutathione synthetase in erythrocytes by HPLC with fluorimetric detection, useful for rapid screening of erythrocytes glutathione synthetase activity in various pathological conditions)

Wang, C.L.; Oliver, D.J. Identification of a putative flexibel loop in Arabidopsis glutathione synthetase (1997), Biochem. J., 322, 241-244.
Organisms: Arabidopsis sp., Escherichia coli
Protein: wild-type and mutant enzymes [Arabidopsis sp.]
Substrates and products: ATP + gamma-Glu-L-Cys + Gly -> ADP + phosphate + glutathione [Escherichia coli, Arabidopsis sp.]
Variants: G374V (mutant Lys367/Pro368 to Asn/Ser and mutant Gly374 to Val are inactive) [Arabidopsis sp.]; K367N/P368S (mutant Lys367/Pro368 to Asn/Ser and mutant Gly374 to Val are inactive) [Arabidopsis sp.]
Cloning: wild-type and mutant enzymes, expression in Escherichia coli [Arabidopsis sp.]

Wang, C.L.; Oliver, D.J. Glutathione synthetase: similarities of the protein from Schizosaccharomyces pombe and Arabidopsis thaliana (1997), Biochem. J., 326, 563-566.
Organisms: Arabidopsis sp., Schizosaccharomyces pombe
Protein: A. thaliana; wild-type and deletion mutants: DELTA67-71 and DELTA67-200 [Arabidopsis sp.]
Substrates and products: ATP + gamma-Glu-L-Cys + Gly -> ADP + phosphate + glutathione [Schizosaccharomyces pombe, Arabidopsis sp.]
Variants: DELTA67-200 (deletion mutants DELTA67-71 and DELTA67-200 are inactive) [Arabidopsis sp.]; DELTA67-71 (deletion mutants DELTA67-71 and DELTA67-200 are inactive) [Arabidopsis sp.]
Subunits: tetramer (2 * 33000 (alpha) + 2 * 26000 (beta), SDS-PAGE) [Schizosaccharomyces pombe]
Molecular weight: 26000 Da (2 * 33000 (alpha) + 2 * 26000 (beta), SDS-PAGE) [Schizosaccharomyces pombe]; 33000 Da (2 * 33000 (alpha) + 2 * 26000 (beta), SDS-PAGE) [Schizosaccharomyces pombe]
Cloning: expression in Schizosaccharomyces pombe [Arabidopsis sp.]

Nakagawa, C.W.; Mutoh, N.; Hayashi, Y. Glutathione synthetase from the fission yeast. Purification and its unique heteromeric subunit structure (1993), Biochem. Cell Biol., 71, 447-453.
Organisms: Schizosaccharomyces pombe
Protein: mutant MN101 transformed with pYS41 containing the glutathione synthetase gene
Substrates and products: ATP + gamma-Glu-L-Cys + Gly -> ADP + phosphate + glutathione
Metals and ions: acetate (anions that favor activity in decreasing order: acetate, HCOO-, Cl-, at 50 mM K+); Cl- (anions that favor activity in decreasing order: acetate, HCOO-, Cl-, at 50 mM K+); HCOO- (anions that favor activity in decreasing order: acetate, HCOO-, Cl-, at 50 mM K+); K+ (strict requirement for monovalent cation, maximal activity with K+); K+ (maximal activation with 50 mM); Li+ (can replace K+); Mg2+ (maximal activity at 20 mM); Mn2+ (can partially replace Mg2+ in activation); NH4+ (can replace K+); Zn2+ (can partially replace Mg2+)
Inhibitors (-): Ca2+ (in presence of Mg2+); Cd2+ (in presence of Mg2+); Cu2+ (in presence of Mg2+); Zn2+ (in presence of Mg2+)
KM: 0.27 mM for gamma-Glu-Cys; 0.45 mM for ATP; 0.67 mM for Gly
Specific activity: 14.05 µmol/min/mg
Post-translational modification: glycoprotein (Gal-GlyNAc located at the terminal of the oligosaccharide chain); glycoprotein (contains fucose and mannose or glucose)
Subunits: tetramer (2 * 33000 (alpha) + 2 * 26000 (beta), SDS-PAGE)
Molecular weight: 26000 Da (2 * 33000 (alpha) + 2 * 26000 (beta), SDS-PAGE); 33000 Da (2 * 33000 (alpha) + 2 * 26000 (beta), SDS-PAGE); 120000 Da (gel filtration)
pH optimum: 8-8.5
Temperature optimum: 45 °C

Tanaka, T.; Nishioka, T.; Oda, J. Nicked multifunctional loop of glutathione synthetase still protects the catalytic intermediate (1997), Arch. Biochem. Biophys., 339, 151-156.
Organisms: Escherichia coli
Protein: JM109, wild-type, deletion mutant of the multifunctional loop and mutant with a nicked loop
Substrates and products: ATP + gamma-Glu-L-Cys + Gly -> ADP + phosphate + glutathione
Inhibitors (-): ATP (high concentrations inhibit the wild-type enzyme, while both nicked and loopless enzyme are not inhibited)
KM: 0.24 mM for ATP (gamma-Glu-Cys, wild-type enzyme); 0.6 mM for ATP (mutant with a nicked loop); 0.7 mM for gamma-Glu-Cys (loopless mutant); 0.91 mM for Gly (wild-type enzyme); 1.54 mM for ATP (loopless mutant); 1.87 mM for gamma-Glu-Cys (mutant with a nicked loop); 23.3 mM for Gly (mutant with a nicked loop); 29.8 mM for Gly (loopless mutant)
Variants: deletion mutant of the loop and mutant with a nicked multifunctional loop. Cleavage of the loop results in a drastic increase in activity, which is similar to the results for the loop deletion. High concentrations of ATP inhibit the wild-type enzyme, while both nicked and loopless enzyme are not inhibited

Hara, T.; Tanaka, T.; Kato, H.; Nishioka, T.; Oda, J. Site-directed mutagenesis of glutathione synthetase from Escherichia coli B: mapping of the gamma-glutamyl-L-cysteine-binding site (1995), Protein Eng., 8, 711-716.
Organisms: Escherichia coli, Escherichia coli B / ATCC 11303
Protein: wild-type and mutant enzymes; B [Escherichia coli]; B [Escherichia coli B / ATCC 11303]
Substrates and products: ATP + gamma-Glu-L-Cys + Gly -> ADP + phosphate + glutathione [Escherichia coli, Escherichia coli B / ATCC 11303]
Inhibitors (-): 5,5'-dithiobis(2-nitrobenzoate) [Escherichia coli]
KM: Km-values of wild-type and mutant enzymes [Escherichia coli]
kcat: turnover-numbers of wild-type and mutant enzymes [Escherichia coli]
Variants: the mutant enzymes Arg86 and Asn283 are altered in their kinetic parameters, especially the Michaelis constant of gamma-Glu-Cys [Escherichia coli]

Matsuda, K.; Mizuguchi, K.; Nishgioka, T.; Kato, H.; Go, N.; Oda, J. Crystal structure of glutathione synthetase at optimal pH: domain architecture and structural similarity with other proteins (1996), Protein Eng., 9, 1083-1092.
Organisms: Escherichia coli, Escherichia coli B / ATCC 11303
Protein: B [Escherichia coli, Escherichia coli B / ATCC 11303]
Substrates and products: ATP + gamma-Glu-L-Cys + Gly -> ADP + phosphate + glutathione [Escherichia coli, Escherichia coli B / ATCC 11303]
pH optimum: 7.5 [Escherichia coli]
Crystal structure: under optimal catalytic condition pH 7.5 [Escherichia coli]

Gali, R.R.; Board, P.G. Identification of an essential cysteine residue in human glutathione synthase (1997), Biochem. J., 321, 207-210.
Organisms: Homo sapiens
Protein: wild-type and mutant enzymes: Cys294Ala, Cys409Ala, Cys422Ala and Cys294/Cys409/Cys422 to Ala294/Ala409/Ala422
Natural substrates and products: ATP + gamma-Glu-L-Cys + Gly -> ?
Substrates and products: ATP + gamma-Glu-L-Cys + Gly -> ADP + phosphate + glutathione
Inhibitors (-): 5,5'-dithiobis(2-nitrobenzoate); iodoacetate; NEM; PCMB
Variants: C294A (mutant enzymes Cys294Ala and Cys409Ala retain significant residual activity. Substantial decreases in activity are detected with mutant Cys522Ala and Cys-free mutant Cys294/Cys409/Cys422 to Ala294/Ala409/Ala422); C409A (mutant enzymes Cys294Ala and Cys409Ala retain significant residual activity. Substantial decreases in activity are detected with mutant Cys522Ala and Cys-free mutant Cys294/Cys409/Cys422 to Ala294/Ala409/Ala422); C522A (mutant enzymes Cys294Ala and Cys409Ala retain significant residual activity. Substantial decreases in activity are detected with mutant Cys522Ala and Cys-free mutant Cys294/Cys409/Cys422 to Ala294/Ala409/Ala422)

Fan, C.; Moews, P.C.; Shi, Y.; Walsh, C.T.; Knox, J.R. A common fold for peptide synthetases cleaving ATP to ADP: glutathione synthetase and D-alanine:D-alanine ligase of Escherichia coli (1995), Proc. Natl. Acad. Sci. USA, 92, 1172-1176.
Organisms: Escherichia coli
Substrates and products: ATP + gamma-Glu-L-Cys + Gly -> ADP + phosphate + glutathione
Crystal structure: at 2.0 A resolution

Huang, C.S.; He, W.; Meister, A.; Anderson, M.E. Amino acid sequence of rat kidney glutathione synthetase (1995), Proc. Natl. Acad. Sci. USA, 92, 1232-1236.
Organisms: Rattus norvegicus
Substrates and products: ATP + gamma-Glu-L-Cys + Gly -> ADP + phosphate + glutathione
Source tissue: kidney
Post-translational modification: glycoprotein (contains about 2% carbohydrate)
Subunits: x * 52344, calculation from nucleotide sequence
Molecular weight: 52344 Da (x * 52344, calculation from nucleotide sequence)

Sun, Y. Induction of glutathione synthetase by 1,10-phenanthroline (1997), FEBS Lett., 408, 16-20.
Organisms: Mus musculus
Natural substrates and products: ATP + gamma-Glu-L-Cys + Gly -> ?
Substrates and products: ATP + gamma-Glu-L-Cys + Gly -> ADP + phosphate + glutathione

Kato, H.; Tanaka, T.; Nishioka, T.; Kimura, A.; Oda, J. Role of cysteine residues in glutathione synthetase from Escherichia coli B (1988), J. Biol. Chem., 263, 11646-11651.
Organisms: Escherichia coli
Protein: wild-type and mutant enzymes with Cys residues replaced by Ala
Substrates and products: ATP + gamma-Glu-L-Cys + Gly -> ADP + phosphate + glutathione
Inhibitors (-): 5,5'-dithiobis(2-nitrobenzoate) (Cys289 is the only amino acid residue reactive with DTNB. Modification of Cys289 with DTNB results in complete loss of the catalytic activity); NEM; PCMB
Cloning: mutants Cys122Ala, Cys195Ala, Cys222Ala and Cys289Ala show no critical loss of activity. Multiple replacement of Cys residues, however, decreases enzymatic activity to 45-26% of the activity of the wild-type enzyme

Yamaguchi, H.; Kato, H.; Hata, Y.; Nishioka, T.; Kimura, A.; Oda, J.; Katsube, Y. Three-dimensional structure of the glutathione synthetase from Escherichia coli B at 2.0 A resolution (1993), J. Mol. Biol., 229, 1083-1100.
Organisms: Escherichia coli, Escherichia coli B / ATCC 11303
Protein: B [Escherichia coli, Escherichia coli B / ATCC 11303]
Substrates and products: ATP + gamma-Glu-L-Cys + Gly -> ADP + phosphate + glutathione [Escherichia coli, Escherichia coli B / ATCC 11303]
Crystal structure: at 2.0 A resolution [Escherichia coli]

Hibi, T.; Kato, H.; Nishioka, T.; Oda, J.; Yamaguchi, H.; Katsube, Y.; Tanizawa, K.; Fukui, T. Use of adenosine(5¦)poylphospho(5¦)pyridoxals to study the substrate-binding region of glutathione synthetase from Escherichia coli B (1993), Biochemistry, 32, 1548-1554.
Organisms: Escherichia coli, Escherichia coli B / ATCC 11303
Protein: B; Escherichia coli B enzyme overproduced in Escherichia coli JM109 [Escherichia coli]; B [Escherichia coli B / ATCC 11303]
Substrates and products: ATP + gamma-Glu-L-Cys + Gly -> ADP + phosphate + glutathione [Escherichia coli, Escherichia coli B / ATCC 11303]
Inhibitors (-): adenosine-5'-tetraphospho-5'-pyridoxal (when incubated with an adenosine-5'-polyphospho-5'-pyridoxal or pyridoxal phosphate in the presence of Mg2+ and then reduced with sodium borohydride, it is most rapidly inactivated by adenosine-5'-tetraphospho-5'-pyridoxal, addition of either ATP or gamma-glutamylcysteine protects from inactivation) [Escherichia coli]
Cloning: Escherichia coli B enzyme overproduced in Escherichia coli JM109 [Escherichia coli]